Organism: Homo sapiens

Regulation collected from pathway and interaction resources:
- FBXW11 (F-box/WD repeat-containing protein 11) activates [this gene product] [HINT, InnateDB, IntAct, KEGG, Lit-BM-17, NetPath, SIGNOR, SPIKE, Wang; PMID 10321728, 10644755, 12165731, 15070733, 19159283, 19615732, 20596027, 33961781, 21145461, 10230406, 24500709, 25332235, 25515538, 25609649, 25900982, 26496610, 27705803, 10066435, 10023660, 17145710]
- CAND1 (Cullin-associated NEDD8-dissociated protein 1) inhibits [this gene product] [ACSN, HINT; PMID 12504025, 12504026, 15537541, 29499133, 37028429, 37339624]
- USP28 (Ubiquitin carboxyl-terminal hydrolase 28) inhibits [this gene product] [SPIKE; PMID 17873522]
- USP7 (Ubiquitin C-terminal hydrolase 7) inhibits [this gene product] [SPIKE; PMID 19680264]
- WEE1 (Wee1-like protein kinase) activates [this gene product] [SPIKE; PMID 18285803]
- Signalling regulators without a cited paper, each activates [this gene product]: ADRM1, HSPB1, IDE, PAAF1, POMP, PSMA1, PSMA2, PSMA3, PSMA4, PSMA5, PSMA6, PSMA7, PSMA8, PSMB1, PSMB10, PSMB11, PSMB2, PSMB3, PSMB4, PSMB5, PSMB6, PSMB7, PSMB8, PSMB9, PSMC1, PSMC2, PSMC3, PSMC4, PSMC5, PSMC6, PSMD1, PSMD10, PSMD11, PSMD12, PSMD13, PSMD14, PSMD2, PSMD3, PSMD4, PSMD5, PSMD6, PSMD7, PSMD8, PSMD9, PSME1, PSME2, PSME3, PSME4, PSMF1, RAD23B, SEM1, SLC10A2, TRIP12, UBE3A, UBE3C, UBQLN1, UBR1, UBXN1, UCHL5 [Wang]
- Signalling regulators without a cited paper, each acts on [this gene product]: IKBKE [PhosphoPoint]
- AR (Androgen receptor) regulates transcription of [this gene product] [HTRIdb; PMID 20610535]
- Transcription factors without a cited paper, each regulates transcription of [this gene product]: E2F4 [PAZAR, RegNetwork, TRED, DoRothEA confidence A]
- hsa-miR-101-3p targets the mRNA of [this gene product] [miRTarBase; PMID 34234930]
- Binding partners, no direction known: BTRC [BioGRID, CancerCellMap, HINT, HPRD, InnateDB, IntAct, Lit-BM-17, NRF2ome, NetPath, SPIKE, Wang; PMID 12820959, 17283138, 9660940, 11359933, 10066435, 10074433, 10514433, 10531035, 10644755, 10918611, 11850407, 12609982, 15070733, 15735746, 19159283, 20596027, 22632967, 24912152, 29863914, 29997244, 30926793, 31467278, 32051583, 33961781, 37398436, 9990852, 10713156, 25416956, 10023660, 10228155, 11483504, 14706645, 15536641, 16275325, 17215248, 19061640, 19933270, 22388891, 23607312, 24469040, 24811168, 25332235, 25632159, 25900982, 26474281, 27705803, 16189514]; CACYBP [BioGRID, HPRD, KEGG, Lit-BM-17, SPIKE; PMID 27099442, 28196083, 11389839, 22295074, 25241761, 16189514]; CCNA2 [HINT, HPRD; PMID 16209941, 26496610, 33961781, 9858587]; CCNF [HINT, IntAct; PMID 20596027, 22632967, 33961781]; CD44 [Cui2007, Wang]; CDC34 [Cui2007, Wang]; CDCA3 [HINT, HPRD, Lit-BM-17, SPIKE; PMID 12679038, 19159283, 15070733, 16189514]; CENPE [HPRD, InnateDB, Lit-BM-17; PMID 16682006]; CKS1B [HINT, Lit-BM-17, SPIKE; PMID 12813041, 15772084, 16209941, 16979657, 19786724, 23589337, 33961781, 34702937, 27705803, 17145710]; CTNNB1 [CancerCellMap, HINT, IntAct, Lit-BM-17, SPIKE, Wang; PMID 10023660, 10228155, 12820959, 18805092, 20181957, 25241761, 11389839, 21466614, 17145710]; CUL7 [HINT, HPRD, InnateDB; PMID 12904573, 33961781, 10531037]; DDX19B [HPRD, SPIKE; PMID 16169070]; FBH1 [HINT, HPRD, InnateDB, Lit-BM-17, SPIKE; PMID 11956208, 15118074, 33961781, 23319600, 27705803, 16189514]; FBXL12 [HINT, HuRI, IntAct; PMID 18660753, 33961781, 32296183]; FBXL14 [HINT, HuRI, IntAct; PMID 33961781, 32296183]; FBXL15 [HINT, Lit-BM-17; PMID 19159283, 21572392, 33961781, 26186194, 27705803]; FBXL17 [HINT, IntAct; PMID 30190310, 32814905, 33961781]; FBXL2 [BioGRID, HINT, HPRD, HuRI, IntAct, Lit-BM-17, SPIKE; PMID 10508920, 10531037, 19159283, 26790640, 31209342, 33961781, 32296183, 22399757, 23604317, 27705803, 16189514]; FBXL20 [HINT, HuRI, IntAct; PMID 33961781, 32296183]; FBXL22 [HINT, HuRI, IntAct, Lit-BM-17; PMID 22972877, 33961781, 32296183]; FBXL3 [HINT, HPRD, Lit-BM-17, SPIKE; PMID 10531035, 23503662, 33961781, 24085301]; FBXL4 [HINT, HPRD; PMID 10531037, 33961781]; FBXL5 [HINT, HPRD, HuRI, IntAct, SPIKE, Wang; PMID 10531037, 19762597, 32126207, 33961781, 21516116, 25416956, 32296183, 16189514]; FBXL6 [HINT, IntAct, Lit-BM-17, SPIKE; PMID 19159283, 33961781, 27705803, 15070733]; FBXL8 [HINT, HPRD, HuRI, IntAct, Lit-BM-17, SPIKE; PMID 19159283, 26496610, 33961781, 10531037, 25416956, 32296183, 27705803]; FBXO11 [HINT, IntAct, SPIKE; PMID 17098746, 20596027, 22113614, 22632967, 33961781, 25416956, 29892012, 31515488, 17145710]; FBXO15 [HPRD, Wang; PMID 10531037]; FBXO16 [BioGRID, HPRD; PMID 30714168, 10531037]; FBXO17 [HINT, HPRD, HuRI, IntAct; PMID 33961781, 10531037, 25416956, 32296183]; FBXO2 [BioGRID, HINT, HPRD, HuRI, InnateDB, IntAct, Lit-BM-17, SPIKE; PMID 17389369, 18284940, 32931479, 9857061, 10531037, 15109709, 17494702, 18203720, 19159283, 33961781, 10531035, 25416956, 32296183, 27705803]
- Binding partners, no direction known: FBXO21 [HINT, IntAct; PMID 26085330, 33961781]; FBXO22 [HINT, HuRI, IntAct; PMID 26496610, 33961781, 32296183]; FBXO25 [BioGRID, HINT, HPRD, HuRI, InnateDB, IntAct, SPIKE; PMID 18287534, 16278047, 20473970, 32296183, 17145710]; FBXO27 [HuRI, InnateDB; PMID 18203720]; FBXO28 [HINT, HuRI, IntAct; PMID 20596027, 22632967, 33961781, 25416956, 32296183, 32814053]; FBXO3 [HINT, HPRD, HuRI, IntAct; PMID 20596027, 22632967, 33961781, 10531037, 21516116, 31515488, 32296183]; FBXO31 [HINT, InnateDB, IntAct, Wang; PMID 16357137, 19412162, 22632967, 29279382, 33961781]; FBXO32 [BioGRID, HINT, HPRD, Lit-BM-17, SPIKE; PMID 11717410, 23414517, 16189514]; FBXO33 [DOMINO, HINT, IntAct, SPIKE; PMID 16797541, 33961781]; FBXO34 [HPRD, Lit-BM-17, SPIKE; PMID 16169070, 26087183]; FBXO4 [HINT, HPRD, HuRI, InnateDB, IntAct, Lit-BM-17, SPIKE; PMID 10531035, 16278047, 20181953, 21242966, 33961781, 32296183, 17353931, 24019069, 26087183, 27705803, 17145710]; FBXO44 [BioGRID, HINT, HPRD, HuRI, InnateDB, IntAct, Lit-BM-17, SPIKE; PMID 20057081, 26460611, 10531035, 19159283, 33961781, 18203720, 25416956, 32296183, 17215248, 21640084, 25970626, 26186194, 27705803]; FBXO45 [HINT, Lit-BM-17; PMID 24992930, 33961781, 19398581, 25143387, 27705803]; FBXO46 [HINT, HuRI, IntAct, Lit-BM-17, SPIKE; PMID 19159283, 20596027, 22632967, 33961781, 23658844, 27705803]; FBXO6 [Cui2007, HINT, HPRD, HuRI, InnateDB, IntAct, Wang; PMID 17494702, 30833792, 33961781, 10531035, 18203720, 32296183]; FBXO7 [BioGRID, HINT, HPRD, InnateDB, IntAct, Lit-BM-17, SPIKE; PMID 21378169, 10531035, 10531037, 16096642, 16278047, 20596027, 22632967, 24947323, 26496610, 27497298, 33961781, 25416956, 15145941, 27705803, 16189514]; FBXO9 [HINT, HPRD, HuRI, IntAct; PMID 20596027, 22632967, 33961781, 10531035]; FBXW2 [HINT, HPRD, IntAct, Lit-BM-17, SPIKE; PMID 10531035, 10531037, 11238952, 15070733, 20596027, 22632967, 33961781, 19398581, 22388891, 26087183, 27705803, 16189514]; FBXW4 [HINT, IntAct; PMID 20596027, 22632967, 33961781]; FBXW5 [HINT, HPRD, IntAct, Lit-BM-17, SPIKE; PMID 15070733, 19159283, 20596027, 22632967, 23314863, 33961781, 10531037, 22388891, 23319600, 26087183, 27705803, 17145710]; FBXW7 [CancerCellMap, Cui2007, HINT, HPRD, IntAct, Lit-BM-17, NetPath, SPIKE, Wang; PMID 11585921, 15070733, 17434132, 19412162, 20596027, 21620836, 22632967, 23791182, 26976582, 28007894, 28727686, 35089787, 11565034, 12628165, 21205095, 22388891, 22524983, 24811168, 25720964, 26087183, 26474281, 26540345, 27247421, 17145710]; FBXW8 [HINT, HPRD, IntAct, SPIKE; PMID 15070733, 20596027, 21572988, 33961781, 34478796, 35982156, 10531037, 12481031, 17145710]; FBXW9 [HINT, IntAct, Lit-BM-17; PMID 19159283, 33961781, 27705803]; KDM2A [HINT, IntAct, SPIKE; PMID 15070733, 30033217, 33961781, 17145710]; KDM2B [HINT, IntAct; PMID 16943429, 27568929, 30033217, 32628469, 33692209, 33961781]; MTUS1 [HINT, HuRI; PMID 33961781]; MYC [HINT, Lit-BM-17, SPIKE; PMID 16376880, 12963825, 17314511, 21988832]; NFKBIB [CancerCellMap, HPRD, NetPath, SPIKE, Wang; PMID 14743216, 17145710]; NFKBIE [CancerCellMap, HPRD, NetPath, SPIKE, Wang; PMID 14743216, 17145710]; PPP1CA [HINT, HPRD, IntAct, Lit-BM-17, SPIKE; PMID 17274640, 38057879, 17145710]
- Binding partners, no direction known: PPP1CC [Lit-BM-17, SPIKE; PMID 17274640, 17145710]; RBX1 [CancerCellMap, HINT, HPRD, SPIKE, Wang; PMID 11359933, 11245432, 11961546, 12813041, 12840033, 15452136, 29499133, 33692209, 10531037, 12481031, 16189514]; [this gene product] [CancerCellMap, HINT, HPRD, NetPath; PMID 11359933, 11099048, 11961546, 17389369, 26976582, 30033217, 10531037, 10066435]; SKP2 [BioGRID, Cui2007, DIP, DOMINO, HINT, HPRD, InnateDB, IntAct, Lit-BM-17, SPIKE, Wang; PMID 11099048, 20041211, 27220724, 37400515, 18667692, 10531035, 10559858, 10918611, 11961546, 12609982, 12813041, 15070733, 15342634, 15452136, 15469821, 16209941, 16376880, 18239684, 18818696, 19270694, 22632967, 23911321, 29997244, 33536622, 33961781, 37028429, 37339624, 37398436, 9827542, 9430629, 9663463, 10559916, 15456869, 16275325, 16880511, 19398581, 20160477, 22310285, 22464731, 22524983, 23261596, 23770852, 23868976, 24085301, 26087183, 26474281, 27705803, 16189514]; SUGT1 [HINT, HPRD, InnateDB, Lit-BM-17; PMID 12746458, 16501598, 18818696]; TBL1X [HPRD, KEGG; PMID 11389839]; TTC9C [HINT, HuRI, IntAct; PMID 26496610, 33961781, 25416956, 32296183]; ZC3HC1 [HINT, InnateDB; PMID 16009132, 33961781]

Intercellular roles and location: intracellular
NetPath pathways: Notch; Transforming growth factor beta (TGF-beta) receptor; Tumor necrosis factor (TNF) alpha

Target: SKP1
Identifier: P63208
Protein name: S-phase kinase-associated protein 1